Relations of Homo sapiens ERG28 in Comparative Toxicogenomics Database, through Pathway Commons
Pathway Commons computed the links between genes from records about chemicals. Many just mean that two genes share a chemical or a treatment in the cited papers.

ERG28 has its state changed by AQP7 [PMID 11972053, 32406909]; AQP9 [PMID 11972053, 19341753, 32406909]; AS3MT [PMID 28537708, 32406909]; CTSL [PMID 23968587, 32406909]; GSTO1 [PMID 16930657, 32406909]; PNP [PMID 12928150, 19248796, 32406909]; SLCO1B1 [PMID 16479312, 32406909].
ERG28 is affected by Delta(9)-tetrahydrocannabinol [PMID 15454482]; Lactic Acid [PMID 30851411]; N(alpha)-methyl-L-tryptophan [PMID 31054353]; N-nitrosodimethylamine [PMID 17547211]; all-trans-retinoic acid [PMID 33167477]; arachidonic acid [PMID 16704987]; arsenite(3-) [PMID 32406909]; atrazine [PMID 22378314]; benzo[a]pyrene [PMID 26238291, 32234424]; bisphenol A [PMID 29275510, 30903817, 33376534]; cadmium sulfate [PMID 18654764]; chromium atom [PMID 17547211]; cisplatin [PMID 27392435]; cobalt dichloride [PMID 18654764, 19320972]; copper(II) chloride [PMID 34921933]; copper(II) sulfate [PMID 19549813]; cyclosporin A [PMID 20106945, 25562108]; diuron [PMID 35967413]; doxorubicin [PMID 29803840]; fluoxetine [PMID 37386098]; folic acid [PMID 21867686]; formaldehyde [PMID 23649840]; hydrogen peroxide [PMID 20044591]; isotretinoin [PMID 20436886]; lead(II) chloride [PMID 18654764].
ERG28 is affected by methyl methanesulfonate [PMID 23649840]; paracetamol [PMID 29067470]; perfluorononanoic acid [PMID 32588087]; potassium dichromate [PMID 17547211]; quercetin [PMID 21632981]; sunitinib [PMID 31533062]; triacsin C [PMID 16704987]; valproic acid [PMID 25979313, 29154799].
ERG28 is in a complex with G3BP1.